Ligand: LTC4 (made or released through Alox5ap+Alox5+Ltc4s+Akr1c6+Akr1c18)
Organism: Mus musculus

Receptors in cell-cell communication lists:
- Cysltr1 (Cysteinyl leukotriene receptor 1): listed by CellChatDB v2; CysLTs signalling; non-protein signaling; PMID 33753496
- Cysltr2 (Cysteinyl leukotriene receptor 2): listed by CellChatDB v2; CysLTs signalling; non-protein signaling; PMID 33753496